Pathway: selenocysteinyl-tRNA(Sec) biosynthesis
Organism: Burkholderia cenocepacia (strain HI2424)

Class: Aminoacyl-tRNA biosynthesis

Sub-pathway: L-seryl-tRNA(Sec) from L-serine and tRNA(Sec)
Step 1 of 1: Serine--tRNA ligase, gene serS (Bcen2424_0979), UniProt A0K5F5, EC 6.1.1.11
  tRNA(Ser) + L-serine + ATP = L-seryl-tRNA(Ser) + AMP + diphosphate + H(+) [RHEA:12292]
  tRNA(Sec) + L-serine + ATP = L-seryl-tRNA(Sec) + AMP + diphosphate + H(+) [RHEA:42580]
  Location: Cytoplasm
  Evidence for the pathway: by sequence model
